Category: Deafness
Organism: Homo sapiens
Source: UniProt keyword, keyword

Members (301):
- ABCC1, ABHD12, ABHD5, ACOX1, ACSL4, ACTB, ACTG1, ADAMTS17, ADCY1, ADGRV1, AFG2A, AFG2B, AIFM1, ALMS1, AMMECR1, ANKH, AP1B1, AP1S1, ARSG, ATOH1, ATP11A, ATP1A3, ATP2B2, ATP6V1B1, ATP6V1B2, BCAP31, BCS1L, BDP1, BRAF, BSND, CABP2, CACNA1D, CAPN15, CCDC50, CD151, CD164, CDC14A, CDH11, CDH23, CEACAM16, CEP250, CEP78, CIB2, CISD2, CLCNKA, CLCNKB, CLDN14, CLDN9, CLIC5, CLPP
- CLRN1, CLRN2, COCH, COL11A1, COL11A2, COL2A1, COL4A3, COL4A4, COL4A5, COL4A6, COL9A1, COL9A2, COL9A3, COQ6, CRYM, DACT1, DAP3, DCAF17, DCDC2, DCHS1, DIABLO, DIAPH1, DIAPH3, DKC1, DLX5, DMXL2, DNAJC3, DNMT1, DSPP, EDN3, EDNRB, ELMOD3, EPHA10, EPS8, EPS8L2, ERAL1, ERCC2, ERCC3, ERCC5, ERCC6, ERCC8, ESPN, ESRP1, ESRRB, EXOSC2, EYA1, EYA4, FAT4, FDXR, FGF9
- FGFR3, FITM2, FKBP14, FLNA, FOXC1, FOXL1, GAB1, GAS2, GATA3, GDF6, GFER, GGPS1, GIPC3, GJB2, GJB3, GJB6, GPC4, GPR156, GPRASP2, GPSM2, GRAP, GREB1L, GRHL2, GRXCR1, GRXCR2, GSDME, HARS1, HARS2, HGF, HOMER2, HSD17B4, IARS2, IGF1, ILDR1, ITM2B, JAG1, KARS1, KCNE1, KCNE5, KCNH2, KCNJ10, KCNJ16, KCNQ1, KCNQ4, KITLG, KMT2D, KRAS, LARS2, LHFPL5, LMX1A
- LONP1, LOXHD1, LOXL3, LRP2, MAF, MANF, MAP1B, MARS2, MARVELD2, MCM2, MET, MGP, MIA3, MINAR2, MITF, MPZ, MPZL2, MSRB3, MT-CO1, MT-CYB, MYH14, MYH9, MYO15A, MYO1F, MYO3A, MYO6, MYO7A, NAA80, NARS2, NDP, NEUROG1, NF2, NLRP3, NMNAT1, NOG, NOP10, OPA1, OSBPL2, OTOA, OTOF, OTOG, OTOGL, P2RX2, PAX1, PAX3, PCDH15, PCNA, PDE1C, PDZD7, PEX1
- PEX6, PEX7, PHYH, PI4KB, PIGL, PISD, PJVK, PKHD1L1, PLS1, PMP22, PNPT1, POU3F4, POU4F3, PPIP5K2, PPP2R3C, PRPS1, PSMB1, PSMC1, PSMC3, PTPN11, PTPRQ, RAF1, RBMX, RDX, REST, RFC4, RIPOR2, RNF220, ROR1, RPGR, RPS23, RRM2B, S1PR2, SALL1, SALL4, SCD5, SERAC1, SERPINB6, SIX1, SIX5, SLC12A2, SLC17A8, SLC19A2, SLC26A4, SLC26A5, SLC33A1, SLC44A4, SLC4A11, SLC52A2, SLC52A3
- SLC9A1, SLITRK6, SMARCA4, SMPX, SNAI2, SOX10, SPNS2, SPTBN4, STRC, STX4, SYNE4, TBC1D24, TBL1X, TBL1Y, TBX22, TECTA, THOC1, THRB, TIMM8A, TMC1, TMEM132E, TMEM43, TMEM67, TMIE, TMPRSS3, TMTC4, TNC, TNFRSF11A, TOMT, TPRN, TRAPPC12, TRIOBP, TRMU, TRRAP, TSPEAR, TUBB4B, TWNK, TXNL4A, TYR, UNC45A, USH1C, USH1G, USH2A, USP48, USP53, VPS33B, WBP2, WFS1, WHRN, ZNF699
- ZPR1